# Mur regulon

Organism: Rhodobacterales bacterium HTCC2654
Source: RegPrecise 3
Regulator type: Transcription factor
Regulation mode: repressor
Size: 5 genes in 2 operons
Method: comparative genomics reconstruction; positions are relative to the first gene's start codon

Regulated operons:
Operon sitA-sitB-sitC-sitD
  Sites: GTTGCAAATGATTTGCACT at -165 (score 5.7); GTTGCAATTCATTCGCAAC at -117 (score 5.4)
  sitA (RB2654_19543): Manganese ABC transporter, periplasmic-binding protein SitA
  sitB (RB2654_19548): Manganese ABC transporter, ATP-binding protein SitB
  sitC (RB2654_19553): Manganese ABC transporter, inner membrane permease protein SitC
  sitD (RB2654_19558): Manganese ABC transporter, inner membrane permease protein SitD
Operon mur
  Sites: GTTGCGAATGAATTGCAAC at -127 (score 5.4); AGTGCAAATCATTTGCAAC at -79 (score 5.7)
  mur (RB2654_19538): Manganese uptake regulation protein Mur

Biological process: Manganese homeostasis
Effector: Manganese ion, (Mn2+)
Regulator family: FUR
Regulator locus tag: RB2654_19538
Regulog: Mur - Rhodobacterales
